Organism: Blakeslea trispora (Choanephora trispora)

Sub-pathway: all-trans-phytoene from geranylgeranyl diphosphate
Step 1 of 1: Bifunctional lycopene cyclase/phytoene synthase, gene carRA, UniProt Q67GH9, EC 5.5.1.19, 2.5.1.32
  all-trans-lycopene = gamma-carotene [RHEA:32219] PMID:15345447
  gamma-carotene = all-trans-beta-carotene [RHEA:32239] PMID:15345447
  2 (2E,6E,10E)-geranylgeranyl diphosphate => 15-cis-phytoene + 2 diphosphate [RHEA:34475] PMID:15345447
  2 (2E,6E,10E)-geranylgeranyl diphosphate => (1R,2R,3R)-prephytoene diphosphate + diphosphate [RHEA:22296] PMID:15345447
  (1R,2R,3R)-prephytoene diphosphate => 15-cis-phytoene + diphosphate [RHEA:34479] PMID:15345447
  Location: Membrane; Multi-pass membrane protein
  Function: Bifunctional enzyme that catalyzes the reactions from geranylgeranyl diphosphate to phytoene (phytoene synthase) and lycopene to beta-carotene via the intermediate gamma-carotene (lycopene cyclase).
  Evidence for the pathway: experimental (PMID:15345447)

Pathway: phytoene biosynthesis (carotenoid biosynthesis) in Blakeslea trispora (Choanephora trispora).
